Blk (MGI:MGI:88169)
GO-CAM causal activity model. Organism: Mus musculus.

Annotated activities:
- Blk has protein binding; input Ctr9 [PMID 8636124]